nafamostat
Mus musculus, Comparative Toxicogenomics Database, MeSH C032855

Nafamostat results in decreased activity of protein:
- Asic5 (PMID 21828194)
